2-decaprenylphenol (cpd25879) in ModelSEED biochemistry

formula C56H86O, charge 0, mass 774.0; SMILES CC(C)=CCC/C(C)=C/CC/C(C)=C/CC/C(C)=C/CC/C(C)=C/CC/C(C)=C/CC/C(C)=C/CC/C(C)=C/CC/C(C)=C/CC/C(C)=C/Cc1ccccc1O; InChIKey ITHUBQNZOUHCMG-GBBROCKZSA-N

Synonyms: 2-[(2E,6E,10E,14E,18E,22E,26E,30E,34E)-3,7,11,15,19,23,27,31,35,39-decamethyltetraconta-2,6,10,14,18,22,26,30,34,38-decaen-1-yl]phenol; 2-all-trans-decaprenylphenol

MetaCyc CPD-9862; ChEBI 84511

Formed in:
- H+ + 3-decaprenyl-4-hydroxybenzoate => CO2 + 2-decaprenylphenol (rxn25461, EC 4.1.1.-)
Consumed in:
- NADPH + O2 + H+ + 2-decaprenylphenol => H2O + NADP + 2-decaprenyl-6-hydroxyphenol (rxn25462, EC 1.14.13.-)